MED8-AS1 (Homo sapiens): relations recorded in Comparative Toxicogenomics Database

MED8-AS1 is affected by sodium arsenite [PMID 34032870].